GMPS (Homo sapiens): relations recorded in KEGG
The pairs below are inferred automatically from reactions and complexes. Any citations are for those, not for the pair itself.

GMPS catalyses a step that follows the step catalysed by AACS; AARS2; AK3; AOC1; CARNS1; CARS2; DARS1; DDO; FARSA; GARS1; GGH; HARS2; IARS1; IARS2; KARS1; KYAT3; LARS2; MARS1; NARS1; NIT2; NUDT12; OPLAH; PARS2; RARS1; RARS2.
GMPS catalyses a step that follows the step catalysed by SARS1; SARS2; TARS2; VARS1; WARS2; YARS2.
GMPS catalyses a step that precedes the step catalysed by CARNS1; GLDC.